Caption: The boolean network model of the cholesterol regulatory pathway. (A) A network diagram of the model. All incoming connections into a node constitute AND logic except for cholesterol that has OR logic. A connection ending with a bar indicates NOT logic. The cholesterol synthesis pathway is shown from the precursor Acetyl-CoA to the final product cholesterol including feedback from cholesterol to SREBP-SCAP. Statins inhibits HMG-CoA reductase, and regulates the synthesis of cholesterol. After evaluating the specificity of each regulation to the statins perturbation, statins perturbation-specific regulations were colored with red. (B) A heat map of key intermediate products in the process of synthesizing cholesterol from Acetyl-CoA, together with the status of statins and HMG-CoA reductase. All 200 samples (100 without statins and 100 with statins) are shown.
Paper: Learning contextual gene set interaction networks of cancer with condition specificity. Sungwon Jung, et al. BMC Genomics. 2013;14:110-110. PMC3644282, F2
Pathway figure: The boolean network model of the cholesterol regulatory pathway
